RHEA:21988: anthocyanin 5-O-glucoside 6'''-O-malonyltransferase

Enzyme classification: EC 2.3.1.172, anthocyanin 5-O-glucoside 6'''-O-malonyltransferase
Equation: pelargonidin 3-O-(6-O-[(E)-caffeoyl]-beta-D-glucoside) 5-O-beta-D-glucoside + malonyl-CoA = 4'''-demalonylsalvianin + CoA
Left side:
- pelargonidin 3-O-(6-O-[(E)-caffeoyl]-beta-D-glucoside) 5-O-beta-D-glucoside [pelargonidin 3-O-(6-O-caffeoyl-β-D-glucoside) 5-O-β-D-glucoside betaine]: CHEBI:58640; formula C36H36O18, charge 0; SMILES O=C(/C=C/c1ccc(O)c(O)c1)OC[C@H]1O[C@@H](Oc2cc3c(O[C@@H]4O[C@H](CO)[C@@H](O)[C@H](O)[C@H]4O)cc([O-])cc3[o+]c2-c2ccc(O)cc2)[C@H](O)[C@@H](O)[C@@H]1O
- malonyl-CoA [malonyl-CoA(5−)]: CHEBI:57384; formula C24H33N7O19P3S, charge -5; SMILES CC(C)(COP(=O)([O-])OP(=O)([O-])OC[C@H]1O[C@@H](n2cnc3c(N)ncnc32)[C@H](O)[C@@H]1OP(=O)([O-])[O-])[C@@H](O)C(=O)NCCC(=O)NCCSC(=O)CC(=O)[O-]
Right side:
- 4'''-demalonylsalvianin [4'''-demalonylsalvianin(1−)]: CHEBI:58638; formula C39H37O21, charge -1; SMILES O=C([O-])CC(=O)OC[C@H]1O[C@@H](Oc2cc([O-])cc3[o+]c(-c4ccc(O)cc4)c(O[C@@H]4O[C@H](COC(=O)/C=C/c5ccc(O)c(O)c5)[C@@H](O)[C@H](O)[C@H]4O)cc23)[C@H](O)[C@@H](O)[C@@H]1O
- CoA [coenzyme A(4−)]: CHEBI:57287; formula C21H32N7O16P3S, charge -4; SMILES CC(C)(COP(=O)([O-])OP(=O)([O-])OC[C@H]1O[C@@H](n2cnc3c(N)ncnc32)[C@H](O)[C@@H]1OP(=O)([O-])[O-])[C@@H](O)C(=O)NCCC(=O)NCCS
Reaction SMILES (left to right): O=C(/C=C/C1=CC(O)=C(O)C=C1)OC[C@H]1O[C@@H](OC2=C(C3=CC=C(O)C=C3)[O+]=C3C=C([O-])C=C(O[C@@H]4O[C@H](CO)[C@@H](O)[C@H](O)[C@H]4O)C3=C2)[C@H](O)[C@@H](O)[C@@H]1O.CC(C)(COP(=O)([O-])OP(=O)([O-])OC[C@H]1O[C@@H](N2C=NC3=C2N=CN=C3N)[C@H](O)[C@@H]1OP(=O)([O-])[O-])[C@@H](O)C(=O)NCCC(=O)NCCSC(=O)CC(=O)[O-]>>O=C([O-])CC(=O)OC[C@H]1O[C@@H](OC2=CC([O-])=CC3=[O+]C(C4=CC=C(O)C=C4)=C(O[C@@H]4O[C@H](COC(=O)/C=C/C5=CC(O)=C(O)C=C5)[C@@H](O)[C@H](O)[C@H]4O)C=C23)[C@H](O)[C@@H](O)[C@@H]1O.CC(C)(COP(=O)([O-])OP(=O)([O-])OC[C@H]1O[C@@H](N2C=NC3=C2N=CN=C3N)[C@H](O)[C@@H]1OP(=O)([O-])[O-])[C@@H](O)C(=O)NCCC(=O)NCCS
Status: approved, chemically balanced.
Gene Ontology function: GO:0033810 anthocyanin 5-O-glucoside 6'''-O-malonyltransferase activity
Cross-references: MetaCyc 2.3.1.172-RXN; KEGG R06799

Enzymes curated in Swiss-Prot (1 proteins, 1 organisms):
- Salvia splendens (Scarlet sage): 5MAT1, Malonyl-coenzyme:anthocyanin 5-O-glucoside-6'''-O-malonyltransferase (Q8W1W9; experimental; PMID:11598135)

Literature: PMID:11598135
